b4galt6 (ZFIN:ZDB-GENE-040426-789)
Organism: Danio rerio
Type: Gene Ontology causal activity model

Annotated activities:
- b4galt6 has UDP-galactose:glucosylceramide beta-1,4-galactosyltransferase activity [mutant phenotype: PMID 16140251]
- b4galt6 acts causally upstream of or within glycosphingolipid metabolic process [mutant phenotype: PMID 16140251]